MNXR137327: Acyl-coenzyme A oxidase

Reaction: decanoyl-CoA (MNXM1092836) + O2 (MNXM735438) = trans-delta2-decaenoyl-CoA (MNXM22128) + H2O2 (MNXM732620)
Not balanced or not checked.

The same reaction in each source database:
- ModelSEED rxn13066 (Acyl-coenzyme A oxidase; POX1_5): O2 + 2 H+ + Decanoyl-CoA = H2O2 + trans-delta2-decaenoyl-CoA
